SHPRH (SNF2 histone linker PHD RING helicase)
Signalling relations curated in SPIKE. Organism: Homo sapiens.

- Member of: RAD18-SHPRH (complex)
- Upstream: ATR regulates (effect not stated) SHPRH by phosphorylation. Stokes et al (Comb Lab) [Stokes 2007, PMID 18077418]
- Downstream: SHPRH inhibits (-) PCNA by ubiquitination [Motegi 2008, PMID 18719106] [Chiu 2006, PMID 16789823]
- Downstream: SHPRH activates (+) the regulation of PCNA by UBE2N-UBE2V2 by physical interaction, acting on UBE2V2 [Unk 2006, PMID 17108083]
- Interacts with: FDFT1 (IP) [PMID 16169070]; LPP (IP) [PMID 16169070]; FBXW7 (IP) [PMID 16169070]